SynGO synapse annotation of Rpl12
GO-CAM causal activity model. Organism: Mus musculus.
Rationale: 18/5/2018 Pim rule: NAS_CPLX_1 rationale: Ribosomes are present in the axonal compartment (Fig.1, RL22 used as marker protein using the RiboTag mouse line; electron and fluorescence microscopy) and protein translation is shown to occur in this compartment (PMID:27321671). RL12 is a generally accepted constituent of the ribosome. No functions of RL12 are known independent from the ribosomal complex. Inference to term "ribosome (GO:0005840)" part_of "presynapse (GO:0098793)" is trivial. C_ref CC: SynGO ID #1681 ("presynaptic ribosome") P_inf CC: SynGO ID #3136 P_inf CC additional: - Biesemann et al.(2014), PMID:24413018, TableS1, prep:synapse - Bayes et al.(2012), PMID:23071613, TableS1, prep:psd - Collins et al.(2006), PMID:16635246, consensus, prep:psd - Distler et al.(2014), PMID:25211037, Table S1, prep:synapse" Complex membership: RL12 protein is a fixed member of the 60S ribosomal subunit complex. - Shown in crystal structure (PMID:28138070, see Fig.1, name: ul11) - GO annotations to "structural constituent of ribosome (GO:0003735)" (ISO and IEA). Experimental description: "In-depth protein profiling of the postsynaptic density from mouse hippocampus using data-independent acquisition proteomics."

Annotated activities:
1. activity of Rpl12 [PMID 25211037]
   occurs in: ribosome (part of presynapse) [PMID 25211037]

Gene products: Rpl12